Causal activity model. Organism: Mus musculus.

1. protein binding, enabled by Plek2 [PMID 24747950]
   input: Cfl1 [PMID 24747950]
   occurs in: erythroblast [PMID 24747950]; liver [PMID 24747950]
   part of: actin cytoskeleton organization (part of erythrocyte enucleation) [PMID 24747950]
2. protein binding, enabled by Cfl1 [PMID 24747950]
   input: Plek2 [PMID 24747950]
   occurs in: erythroblast [PMID 24747950]; liver [PMID 24747950]
Other statements:
- Plek2 (located in plasma membrane (part of erythroblast; part of liver)) [PMID 24747950]

Gene products: Cfl1, Plek2

Model: PMID:24747950 Plek2 - KRC
J:241558
NOT getting out CC annot with co-localizes to 'actin cytoskeleton'